A human disease entry

Pathogens:
- Achromobacter xylosoxidans

This disease is Achromobacter xylosoxidans infection.
KEGG disease H01373
Category: Bacterial infectious disease

Achromobacter xylosoxidans, also known as Alcaligenes xylosoxidans, is an environmental opportunistic pathogen that causes nosocomial infections targeting immunocompromised patients suffering from cancer, advanced HIV, diabetes mellitus or chronic renal failure. This bacterium can rarely cause keratitis in patients who had worn contact lenses.

Classification:
- Genome-based classification of infectious diseases > Bacterial infections > Infections caused by beta proteobacteria

Comment:
- Please see H01081.

References:
- Jakobsen TH et al. Complete genome sequence of the cystic fibrosis pathogen Achromobacter xylosoxidans NH44784-1996 complies with important pathogenic phenotypes. PLoS One 8:e68484 (2013) doi:10.1371/journal.pone.0068484
